MNXR159370: 2-lysophosphatidylethanolamine O-acyl transferase (20:5(5Z,8Z,11Z,14Z,17Z)/18:0)

Reaction: 1-20:5(5Z,8Z,11Z,14Z,17Z)-2-lysophosphatidylethanolamine (MNXM1091657) + octadecanoyl-CoA (MNXM1104352) = Phosphatidylethanolamine(20:5(5Z,8Z,11Z,14Z,17Z)/18:0) (MNXM1093902) + CoA (MNXM727276)
Not balanced or not checked.

The same reaction in each source database:
- BiGG LPEAT_EPA_STC_sn2_c (2-lysophosphatidylethanolamine O-acyl transferase (20:5(5Z,8Z,11Z,14Z,17Z)/18:0)): Coenzyme A + Phosphatidylethanolamine(20:5(5Z,8Z,11Z,14Z,17Z)/18:0) = Octadecanoyl-coa + 1-20:5(5Z,8Z,11Z,14Z,17Z)-2-lysophosphatidylethanolamine
